Pathway: peptidoglycan recycling
Organism: Edwardsiella ictaluri (strain 93-146)

Class: Cell wall biogenesis

Member: Anhydro-N-acetylmuramic acid kinase, gene anmK (NT01EI_2099), UniProt C5BE34, EC 2.7.1.170
  1,6-anhydro-N-acetyl-beta-muramate + ATP + H2O = N-acetyl-D-muramate 6-phosphate + ADP + H(+) [RHEA:24952]
  Function: Catalyzes the specific phosphorylation of 1,6-anhydro-N-acetylmuramic acid (anhMurNAc) with the simultaneous cleavage of the 1,6-anhydro ring, generating MurNAc-6-P. Is required for the utilization of anhMurNAc either imported from the medium or derived from its own cell wall murein, and thus plays a role in cell wall recycling.
  Evidence for the pathway: by sequence model
Member: N-acetylmuramic acid 6-phosphate etherase, gene murQ (NT01EI_0995), UniProt C5BBH3, EC 4.2.1.126
  N-acetyl-D-muramate 6-phosphate + H2O = N-acetyl-D-glucosamine 6-phosphate + (R)-lactate [RHEA:26410]
  Function: Specifically catalyzes the cleavage of the D-lactyl ether substituent of MurNAc 6-phosphate, producing GlcNAc 6-phosphate and D-lactate. Together with AnmK, is also required for the utilization of anhydro-N-acetylmuramic acid (anhMurNAc) either imported from the medium or derived from its own cell wall murein, and thus plays a role in cell wall recycling.
  Evidence for the pathway: by sequence model
Member: Beta-hexosaminidase, gene nagZ (NT01EI_1812), UniProt C5BFM6, EC 3.2.1.52
  Hydrolysis of terminal non-reducing N-acetyl-D-hexosamine residues in N-acetyl-beta-D-hexosaminides.
  Location: Cytoplasm
  Evidence for the pathway: by sequence model
